Category: Skin Langerhans cells
Organism: Homo sapiens
Source: UniProt tissue, tissue

Members (2):
- HLA-DQA2, HLA-DQB2